A mathematical model

Component R
  values: R = 0 picomolar
  d(R)/dtime = DR * pi_C - DB / pi_C * R
Component B
  values: B = 0 picomolar
  d(B)/dtime = DB / pi_C * R - kB * B
Component C
  values: C = 0 picomolar
  d(C)/dtime = DC * pi_L - DA * pi_C * C
Component pi_L
  values: k1 = 0.01 second order rate constant, k2 = 10 first order rate constant, k3 = 0.00058 second order rate constant, k4 = 0.017 first order rate constant, K = 10 picomolar, ko = 0.35 first order rate constant, Io = 0 flux, IL = 0 flux, rL = 1000 flux, KOP = 200000 picomole day picomole cells, KLP = 3e+06 picomole picomole cells
  pi_L = k3 / k4 * KLP / 1 * pi_P * B / (1 + k3 * K / k4 + k1 / (k2 * ko) * (KOP / 1 / pi_P * R + Io)) * (1 + IL / rL)
Component model_parameters
  values: DA = 0.7 first order rate constant, DC = 0.0021 flux, DR = 0.0007 flux, kB = 0.189 first order rate constant, f0 = 0.05, dB = 0.7 first order rate constant, IP = 0 flux, kP = 86 first order rate constant, C_s = 0.005 picomolar, SP = 250 flux, k5 = 0.02 second order rate constant, k6 = 3 first order rate constant
  DB = f0 * dB
  pi_C = (C + f0 * C_s) / (C + C_s)
  pi_P = (P + P_0) / (P + P_s)
  P = IP / kP
  P_0 = SP / kP
  P_s = k6 / k5

This is Modeling the interactions between osteoblast and osteoclast activities in bone remodeling (CellML model, repository ModelEngineering/ExplorerSB).

Publication: PMID 15234198

This CellML model represents the core model in the published paper. The model runs in both OpenCell and COR to recreate the published results. The units are consistent throughout.
ABSTRACT: We propose a mathematical model explaining the interactions between osteoblasts and osteoclasts, two cell types specialized in the maintenance of the bone integrity. Bone is a dynamic, living tissue whose structure and shape continuously evolves during life. It has the ability to change architecture by removal of old bone and replacement with newly formed bone in a localized process called remodeling. The model described here is based on the idea that the relative proportions of immature and mature osteoblasts control the degree of osteoclastic activity. In addition, osteoclasts control osteoblasts differentially depending on their stage of differentiation. Despite the tremendous complexity of the bone regulatory system and its fragmentary understanding, we obtain surprisingly good correlations between the model simulations and the experimental observations extracted from the literature. The model results corroborate all behaviors of the bone remodeling system that we have simulated, including the tight coupling between osteoblasts and osteoclasts, the catabolic effect induced by continuous administration of PTH, the catabolic action of RANKL, as well as its reversal by soluble antagonist OPG. The model is also able to simulate metabolic bone diseases such as estrogen deficiency, vitamin D deficiency, senescence and glucocorticoid excess. Conversely, possible routes for therapeutic interventions are tested and evaluated. Our model confirms that anti-resorptive therapies are unable to partially restore bone loss, whereas bone formation therapies yield better results. The model enables us to determine and evaluate potential therapies based on their efficacy. In particular, the model predicts that combinations of anti-resorptive and anabolic therapies provide significant benefits compared with monotherapy, especially for certain type of skeletal disease. Finally, the model clearly indicates that increasing the size of the pool of preosteoblasts is an essential ingredient for the therapeutic manipulation of bone formation. This model was conceived as the first step in a bone turnover modeling platform. These initial modeling results are extremely encouraging and lead us to proceed with additional explorations into bone turnover and skeletal remodeling.
The original paper reference is cited below:
Modeling the interactions between osteoblast and osteoclast activities in bone remodeling, Vincent Lemaire, Frank L. Tobin, Larry D. Greller, Carolyn R. Cho, and Larry J. Suva, 2004, Journal of Theoretical Biology, 229, 293-309. PubMed ID: 15234198